Glycogen biosynthesis in Bacillus cereus (strain AH187)

Class: Glycan biosynthesis

Member: 1,4-alpha-glucan branching enzyme GlgB, gene glgB (BCAH187_A5009), UniProt B7HTX9, EC 2.4.1.18
  Transfers a segment of a (1->4)-alpha-D-glucan chain to a primary hydroxy group in a similar glucan chain.
  Function: Catalyzes the formation of the alpha-1,6-glucosidic linkages in glycogen by scission of a 1,4-alpha-linked oligosaccharide from growing alpha-1,4-glucan chains and the subsequent attachment of the oligosaccharide to the alpha-1,6 position.
  Evidence for the pathway: by sequence model
